N-Terminal-L-methionyl-[tubulin]
KEGG compound C22490

## Properties
- Formula: C7H13N2O3SR(C2H2NOR)n

## Reactions
- Acetyl-CoA + N-Terminal-L-methionyl-[tubulin] <=> N-Terminal-Nalpha-acetyl-L-methionyl-[tubulin] + CoA (R12978, EC 2.3.1.308)

## Comment
- Generic compound in reaction hierarchy

## Cross-references
- PubChem: 497619849
